Pathway figure: Fucoidan on liver injury
Paper: Potential Beneficial Actions of Fucoidan in Brain and Liver Injury, Disease, and Intoxication—Potential Implication of Sirtuins. Jasmina Dimitrova-Shumkovska, et al. Mar Drugs. 2020 May;18(5):242. PMC7281157, F3
Possible Mus musculus genes, matched automatically to the figure's text: Hc, ci, oh, soo, mn, Cat, Foxo3

Caption: Effects of fucoidan on liver injury. Damaging agents at the top left side, APAP and carbon tetrachloride (CCl4), and protective fucoidan at the top right side. Fucoidan averts liver fibrosis by inhibiting HSCs production through optimal synthesis of collagen and alpha smooth muscle actin and prevents tissue damage by reducing transaminase release and restoring antioxidant potentials of cells. It decreases CYP2E1 activity, which reduces levels of toxic metabolites and inhibits TGF-β/Smad pathway, thereby hindering the occurrence of autophagosomes. Fucoidan also stimulates expression of sirtuin-1 in the liver, which activates AMPK and alleviates insulin resistance.
